Caption: Diagram of the proposed fetal kisspeptin–GnRH neuron signaling pathway and feedback loop controlling male-specific testosterone secretion during the critical period for masculinization of the fetal sheep brain.
Paper: Programmed for Preference: The Biology of Same-Sex Attraction in Rams. Charles E. Roselli. Neurosci Biobehav Rev. ;114:12-15. PMC7283010, F1
Pathway figure: Programmed for Preference: The Biology of Same-Sex Attraction in Rams
